MNXR162999: Spontaneous conversion of glucuronide to trans-lactone-fluvastatin in hepatocytes

Reaction: D-glucuronate (MNXM1105765) + H(+) (MNXM1) + Trans-lactone-fluvastatin (MNXM744919) = Fluvstatin-glucuronide (MNXM744701)
Mass and charge balanced.
Compounds:
- D-glucuronate (MNXM1105765; chebi:58720), C6H9O7, charge -1, SMILES O=C([O-])[C@H]1OC(O)[C@H](O)[C@@H](O)[C@@H]1O
- H(+) (MNXM1; mnx:PROTON), H, charge 1, SMILES [H+]
- Trans-lactone-fluvastatin (MNXM744919; biggM:tlacfvs), C24H23FNNaO3, charge 0, SMILES CC(C)N1C2=CC=CC=C2C(C2=CC=C(F)C=C2)=C1/C=C/C1CC(O[Na])CC(=O)O1
- Fluvstatin-glucuronide (MNXM744701; biggM:fvsgluc), C30H33FNNaO10, charge 0, SMILES CC(C)N1C2=CC=CC=C2C(C2=CC=C(F)C=C2)=C1/C=C/C(O)CC(CC(=O)O[Na])OC1OC(C(=O)O)C(O)C(O)C1O

The same reaction in each source database:
- BiGG TLACFVShc (Spontaneous conversion of glucuronide to trans-lactone-fluvastatin in hepatocytes): D-Glucuronate + Trans-lactone-fluvastatin = Fluvstatin-glucuronide
